Activation of Autophagy by Low-Dose Silica Nanoparticles Enhances Testosterone Secretion in Leydig Cells
Activation of Autophagy by Low-Dose Silica Nanoparticles Enhances Testosterone Secretion in Leydig Cells. Jinlong Zhang, et al. Int J Mol Sci. 2022 Mar;23(6):3104. PMC8949068, F8

Schematic diagram of the signaling pathway involved in SNP-induced testosterone secretion in Leydig cells.
